A drug

## Properties
Formula: C19H24N2O
Exact mass: 296.1889
Mol weight: 296.41

## Efficacy
Antidepressant, Serotonin-noradrenaline reuptake inhibitor (SNRI)

## Targets
SLC6A4 (HTT)
SLC6A2 (NAT1)

## Pathways of the targets
Synaptic vesicle cycle (hsa04721)
Serotonergic synapse (hsa04726)

## Class
Neuropsychiatric agent
DG01728  Tricyclic antidepressant

Name of this drug: Imipraminoxide (INN)
KEGG drug D07334

## Classification
Drug groups > Neuropsychiatric agent > DG01728  Tricyclic antidepressant > DG01542  Imipraminoxide
Target-based classification of drugs > Transporters > Solute carrier family > SLC6 > SLC6A2 (NAT1)
Target-based classification of drugs > Transporters > Solute carrier family > SLC6 > SLC6A4 (HTT)

## Comment
Chemical structure group: DG01542

## Cross-references
CAS: 6829-98-7
PubChem: 51091671
LigandBox: D07334
J-GLOBAL: J9.848E
